Possible Homo sapiens genes, matched automatically to the figure's text: CCR7, CD40, CCR5, CDK6, CDKN1B, CCL5, CCL20, CASP1, CFLAR, BTG3, CLIP1, BIRC3, BIRC2, AUH, FOS, ALCAM, CD40LG, IL10, TNFAIP3, IL1B, TNF, SNX4, IRF1, SLAMF1, MARCKS, SELL, NFKB1, SAMSN1, NOS2, RGS1, PSMB9, PSMB10, PTPN12, IFNB1, IL13, CXCL2, IL4

Caption: Upstream regulators and their target molecules in datasets as identified by Ingenuity Pathway Analysis (IPA). A – The list of differentially regulated on microarray (n = 418) and Ensembl reannotated genes was used as an input for analysis; B – Subset of these genes (n = 28; List eQG from []) was used as an input. Molecules in red denote up-regulation, molecules in green denote down-regulation and molecules in orange denote predicted activation in response to 6 hours infection with live Staphylococcus aureus in bovine macrophages. Lines in orange denote predicted activation; lines in blue - predicted inhibition; lines in yellow - findings inconsistent with state of downstream molecule; and lines in grey - effect not predicted.
Paper: The early phase transcriptome of bovine monocyte-derived macrophages infected with Staphylococcus aureus in vitro. Anna Monika Lewandowska-Sabat, et al. BMC Genomics. 2013;14:891-891. PMC3878444, F4
Pathway figure: Upstream regulators and their target molecules in datasets as identified by Ingenuity Pathway Analysis (IPA)
